MNXR96746: Citrate reversible transport via symport

Reaction: PMF [side 1] + citrate [side 1] = PMF [side 2] + citrate [side 2]
Mass and charge balanced. Transport between compartments.
Compounds:
- PMF (MNXM01; mnx:PMF), H, charge 1, SMILES [H+]
- citrate (MNXM1107752; chebi:16947), C6H5O7, charge -3, SMILES O=C([O-])CC(O)(CC(=O)[O-])C(=O)[O-]
EC numbers: 2.A.1.6.-

The same reaction in each source database:
- BiGG CITt2r (Citrate reversible transport via symport): Citrate [cytosol] + H+ [cytosol] = Citrate [extracellular] + H+ [extracellular]
- BiGG CITt_kt (Citrate proton symport periplasm): Citrate [cytosol] + H+ [cytosol] = Citrate [periplasm] + H+ [periplasm]
- Rhea 32123: citrate(in) + H(+)(in) = citrate(out) + H(+)(out)
- ModelSEED rxn05211 (Transport of citrate, extracellular; Transport of citrate; U206; citrate reversible transport via symport; citrate transport in via proton symport; citrate transport in/out via proton symport; citrate uptake): H+ [outside] + Citrate [outside] = H+ [inside] + Citrate [inside]
- ModelSEED rxn12792 (citrate transport in via proton symport; CITt-kt; Transport of citrate; citrate reversible transport via symport; citrate transport in/out via proton symport; citrate uptake): H+ [outside] + Citrate [outside] = H+ [inside] + Citrate [inside]
- VMH CITt2: h [extracellular] + Citrate [extracellular] => h [cytosol] + Citrate [cytosol]
- VMH CITt2pp: h [periplasm] + Citrate [periplasm] => h [cytosol] + Citrate [cytosol]
- VMH r1088: h [extracellular] + Citrate [extracellular] => h [cytosol] + Citrate [cytosol]
- VMH r1088pp: h [periplasm] + Citrate [periplasm] => h [cytosol] + Citrate [cytosol]
